One subsystem of OptFlux repository model iAK692, a genome-scale metabolic model of an organism that the file does not name: 2 reactions.

reaction | equation | compartment | EC | gene rule | PMID
Motex | Mo [cytosol] <-> Mo [extra_organism] | several | - | - | -
MotexX | Mo <-> Mo | extra_organism | - | - | -

Subsystem: Molybdenum exchange